2,4-Diacetamido-2,4,6-trideoxy-beta-L-gulose + Phosphoenolpyruvate + H2O <=> 5,7-Diacetamido-3,5,7,9-tetradeoxy-L-glycero-D-galacto-non-2-ulosonic acid + Orthophosphate
KEGG reaction R12565

## Equation
2,4-Diacetamido-2,4,6-trideoxy-beta-L-gulose + Phosphoenolpyruvate + H2O <=> 5,7-Diacetamido-3,5,7,9-tetradeoxy-L-glycero-D-galacto-non-2-ulosonic acid + Orthophosphate

## Compounds
  H2O (C00001, H2O)
  Orthophosphate (C00009, H3PO4)
  Phosphoenolpyruvate (C00074, C3H5O6P)
  2,4-Diacetamido-2,4,6-trideoxy-beta-L-gulose (C22254, C10H18N2O5)
  5,7-Diacetamido-3,5,7,9-tetradeoxy-L-glycero-D-galacto-non-2-ulosonic acid (C22255, C13H22N2O8)

## Substrate-product pairs
  2,4-Diacetamido-2,4,6-trideoxy-beta-L-gulose / 5,7-Diacetamido-3,5,7,9-tetradeoxy-L-glycero-D-galacto-non-2-ulosonic acid (RC00159)

## Pathways
  Biosynthesis of various nucleotide sugars (map00541)
  Metabolic pathways (map01100)
  Biosynthesis of nucleotide sugars (map01250)

## Modules
  CMP-8eLeg5Ac7Ac biosynthesis, UDP-GlcNAc => CMP-8eLeg5Ac7Ac (M01008)

## Enzymes
  (EC 2.5.1.-)

## Orthologs
  2,4-diacetamido-2,4,6-trideoxy-beta-L-gulose transferase (elg4, K24284)

## Comment
  transferase
